Automatic matches of the figure's words to Homo sapiens gene names (unchecked): PKD2, GSK3B, CTNNB1

Caption: TNF-α promotes activation of PKD2 and facilitats the formation of PKD2/PI3K complex via forming TNFR1/TRAF2 complex and thereby accelerates GSK3β/β-catenin pathway.
Paper: Protein kinase D2 contributes to TNF-α-induced epithelial mesenchymal transition and invasion via the PI3K/GSK-3β/β-catenin pathway in hepatocellular carcinoma. Yun Zhu, et al. Oncotarget. 2016 Feb 2;7(5):5327-5341. PMC4868689, F7
Pathway figure: Protein kinase D2 contributes to TNF-Alpha-induced epithelial mesenchymal transition and invasion via the PI3K/GSK-3B/Beta-catenin pathway in hepatocellular carcinoma
